carvone
Danio rerio, Comparative Toxicogenomics Database, MeSH C006923

Carvone results in increased expression of mRNA:
- gclc, gstp1.2, nfe2l2a (PMID 27750016)
- hmox1a, prdx1 (PMID 31858786)

Interactions in context:
- NFE2L2A protein affects the reaction [carvone results in increased expression of GCLC mRNA] (PMID 31858786)
- NFE2L2A protein affects the reaction [carvone results in increased expression of GSTP1 mRNA] (PMID 31858786)
- NFE2L2A protein affects the reaction [carvone results in increased expression of HMOX1A mRNA] (PMID 31858786)
- NFE2L2A protein affects the reaction [carvone results in increased expression of PRDX1 mRNA] (PMID 31858786)

Effects on cell and tissue processes:
- carvone affects glutathione metabolic process, in Tissues (PMID 27750016)
- [carvone results in increased glutathione metabolic process] which results in decreased abundance of Glutathione, in Tissues (PMID 27750016)
- carvone results in decreased lipid oxidation, in Tissues (PMID 27750016)
- [carvone results in decreased lipid oxidation] which results in decreased abundance of Malondialdehyde, in Tissues (PMID 27750016)
- [Cadmium affects metabolic process] which results in increased abundance of carvone, in Intestines (PMID 39288879)
- [[Polypropylenes results in increased abundance of Microplastics] which affects metabolic process] which results in increased abundance of carvone, in Intestines (PMID 39288879)
